Cytoskeletal modulation and signaling
Modulation of host signaling and cellular responses by Chlamydia. Adrian Mehlitz, et al. Cell Commun Signal. 2013;11:90-90. PMC4222901, F2

Cytoskeletal modulation and signaling. A, Invading C. trachomatis is believed to secrete a cocktail of preformed effectors into the host cell and this is supported by the two discovered factors translocated actin recruiting phosphor protein (Tarp) and CT694. Tarp initiates multiple signaling cascades, i.e. its N-terminus is phosphorylated on several tyrosine residues (pY) and the C-terminally located actin binding domains (ABD) mediate actin nucleation and bundling. Signaling via the N-terminus leads to survival signaling via extracellular-signal-regulated kinase 1/2 (Erk1/2) as well as actin branching via son of sevenless homolog 1 (SOS1) / abl-interactor 1 (Abi1) / epidermal growth factor receptor pathway substrate 8 (Eps8) / WAS protein family, member 2 (WASF2 alternative name: Wiskott-Aldrich syndrome protein family member 2 - Wave2) and actin related protein 2/3 (Arp2/3) complex. CT694 consists of a membrane binding domain (MBD) and an AHNAK nucleoprotein (AHNAK) binding region which probably links membrane to actin signaling. B, C. caviae and pneumoniae secrete Tarp which does not contain the N-terminal tyrosine phosphorylation domain. The C-terminal ABD motives are sufficient for actin bundling and nucleation and some of the functions linked to C. trachomatis Tarp might be executed via epidermal growth factor receptor (EGFR). Activation of the small GTPases ras-related C3 botulinum toxin substrate 1 (rho family, small GTP binding protein Rac1) (Rac1) and cell division cycle 42 (GTP binding protein, 25 kDa) (CDC42) has been shown for C. caviae, the bacterial factors mediating this are not yet found. C. caviae also activates ADP-ribosylation factor 6 (Arf6), which in turn activates phosphatidyl-inositol-4-kinase (PI4K) and this might take over the membrane-actin modulating function of CT694.

Candidate Homo sapiens genes, from OCR of the figure and alias matching: TARP, AHNAK, ABI1, EPS8, NCK1, VAV2, RAC1, ARF6, CDC42, EGFR
Candidate Mus musculus genes, from OCR of the figure and alias matching: Arp, Ahnak, Abi1, Eps8, Nck1, Vav2, Rac1, Arf6, bd, Cdc42, Egfr
